growth differentiation factor 6
KEGG ortholog K20012
Symbol: GDF6

Pathways:
- Cytokine-cytokine receptor interaction (map04060)
- TGF-beta signaling pathway (map04350)
- Hippo signaling pathway (map04390)

Diseases:
- Multiple synostosis syndrome (H00484)
- Leber congenital amaurosis (H00837)
- Klippel-Feil syndrome (H00852)
- Microphthalmia (H01027)

Functional classification:
- KEGG Orthology (KO) > Brite Hierarchies > Protein families: signaling and cellular processes > Cytokines and neuropeptides
- Cytokines and neuropeptides > Cytokines > Transforming growth factors (RSTK binding)

Genes in model organisms:
- Homo sapiens (human): GDF6
- Mus musculus (house mouse): Gdf6
- Rattus norvegicus (rat): Gdf6
- Danio rerio (zebrafish): gdf6b, gdf6a

References:
- Shen B et al. BMP-13 emerges as a potential inhibitor of bone formation. Int J Biol Sci 5:192-200 (2009) doi:10.7150/ijbs.5.192
